(R)-S-lactoylglutathionate(1-) (Homo sapiens): relations recorded in Recon X
These relations were computed from reaction records, so a cited paper may support only one of the underlying steps.

(R)-S-lactoylglutathionate(1-) is produced from (R)-lactaldehyde; glutathionate(1-) [PMID 7684374, 8449929, 9705294]; methylglyoxal [PMID 7684374, 8449929, 9705294].
(R)-S-lactoylglutathionate(1-) is used to produce (R)-lactaldehyde; (R)-lactate [PMID 8550579, 10508780, 15117945]; glutathionate(1-) [PMID 8550579, 15117945].